Organism: Homo sapiens
Source: DisGeNet, disease

Members (2):
1. CYB5A, CYP17A1

Category: Adrenal hyperplasia, congenital, type 5